Cd274: innate immunity interactions
Curated in InnateDB. Organism: Mus musculus.

Cd274 interacts with Irf8 (physical association; Cd274 dna). chromatin immunoprecipitation array, macrophage, ascites, PMID 21731497
Cd274 interacts with Stat2 (physical association; Stat2 dna). chromatin immunoprecipitation assay, monocyte, bone marrow, PMID 21343618
Complex of 5 interactors (physical association). surface plasmon resonance, PMID 17606978
PDCD1 interacts with Cd274 (physical association). solid phase assay, PMID 18841514
Pdcd1 interacts with Cd274 (physical association). surface plasmon resonance, PMID 12719480; surface plasmon resonance, PMID 17606978; surface plasmon resonance, PMID 21884581